Pathway figure: Breast Cancer Stem Cells: Signaling Pathways, Cellular Interactions, and Therapeutic Implications
Paper: Breast Cancer Stem Cells: Signaling Pathways, Cellular Interactions, and Therapeutic Implications. Lei Wang, et al. Cancers (Basel). 2022 Jul;14(13):3287. PMC9265870, F2
Possible Homo sapiens genes, matched automatically to the figure's text: C3, HGF, CCL2, LEPR, IL7, JAG1, ZEB1, ATG5
Possible Mus musculus genes, matched automatically to the figure's text: C3, Hgf, Ccl2, Lepr, Caf, Il7, Jag1, Zeb1, Atg5

Caption: Crosstalk between BCSCs and stromal cells in the TME. Within the TME, various cell types are known to secrete various cytokines or chemokines such as IL-6, IL-8, CCL2, IL-7, VEGF, etc., that can directly or indirectly influence BCSC function. In addition, different cells within the TME also can promote BCSC expansion via lineage-specific factors. For example: adipocytes secrete adipokine adipsin and leptin that are shown to promote BCSCs; Notch ligands can be produced by endothelial cells, normal epithelial or non-CSC cancer cells, or other stromal cells to promote juxtacrine activation of Notch pathway in BCSCs; and BCSCs can differentiate into endothelial-like cells, which initiates blood vessel formation—a process known as vasculogenic mimicry—and ultimately supports tumor growth.
